RB 101
Mus musculus, Comparative Toxicogenomics Database, MeSH C074024

Interactions in context:
- PENK protein results in increased susceptibility to RB 101 (PMID 17906961)
